Automatic matches of the figure's words to Homo sapiens gene names (unchecked): NFE2, GATA2, GFI1, GFI1B

Caption: Refined subnetwork using reconstructed pseudo time-series data (left) compared with experimental validated network in () (right). Text label on each edge indicates the differentiation pathway used to predict that edge. In the experimental validated network, the known relationship between SCL and GATA2 () is not shown; on the other hand, NFE2 is only predicted to be positively correlated with GATA2 in ()
Paper: Reconstructing gene regulatory dynamics from high-dimensional single-cell snapshot data. Andrea Ocone, et al. Bioinformatics. 2015 Jun 15;31(12):i89-i96. PMC4765871, F8
Pathway figure: Refined subnetwork using reconstructed pseudo time-series data (left) compared with experimental validated network in () (right)
